Berzins2022 - Crypthecodinium cohnii medium scale model (BioModels MODEL2112300001): Reactions with no subsystem
Organism: Crypthecodinium cohnii
91 reactions.

1. dCMP synthesis
   CMP => dCMP  (cytoplasm)

2. Biomass objective function without GAM
   0.051 AMP + 0.152 L-Glutamate + 0.113 Glycine + 0.108 L-Alanine + 0.108 L-Lysine + 0.098 L-Aspartate + 0.068 CMP + 0.061 L-Arginine + 0.059 L-Serine + 0.027 L-Methionine + 0.04 L-Phenylalanine + 0.031 L-Tyrosine + 0.838 D-Glucose 6-phosphate + 0.021 L-Cysteine + 0.054 UMP + 0.092 L-Leucine + 0.03 L-Histidine + 0.061 GMP + 0.049 L-Proline + 0.302 Palmitoyl-CoA + 0.07 L-Valine + 0.064 L-Threonine + 0.032 dCMP + 0.038 dAMP + 0.028 dGMP + 0.039 dTMP + 0.043 L-Isoleucine + 0.182 Oleoyl-CoA + 0.508 (4Z,7Z,10Z,13Z,16Z,19Z)-Docosahexaenoyl-CoA + 0.047 Sapienoyl-CoA + 0.138 Lauroyl-CoA + 0.353 Tetradecanoyl-CoA + 0.033 Stearoyl-CoA => Biomass: total + 1.563 CoA  (cytoplasm)

3. dAMP synthesis
   AMP => dAMP  (cytoplasm)

4. Pyruvate mitochondrial transport via proton symport
   Pyruvate [cytoplasm] + H+ [cytoplasm] => H+ [mitochondrion] + Pyruvate [mitochondrion]

5. Pyruvate dehydrogenase, EC 1.2.4.1, 1.8.1.4, 2.3.1.12
   CoA + NAD+ + Pyruvate => Acetyl-CoA + CO2 + H+ + NADH  (mitochondrion)
   Note: Included by getKEGGModelForOrganism (using HMMs)

6. Citrate transport mitochondrial
   (S)-Malate [cytoplasm] + Citrate [mitochondrion] <=> Citrate [cytoplasm] + (S)-Malate [mitochondrion]

7. Citrate transport mitochondrial
   Isocitrate [cytoplasm] + Citrate [mitochondrion] <=> Citrate [cytoplasm] + Isocitrate [mitochondrion]

8. D-glucose-6-phosphate:NADP+ 1-oxidoreductase, EC 1.1.1.49, 1.1.1.363
   NADP+ + D-Glucose 6-phosphate <=> NADPH + H+ + D-Glucono-1,5-lactone 6-phosphate  (cytoplasm)
   Note: Included by getKEGGModelForOrganism (using HMMs)

9. Oxaloacetate transport mitochondrial
   Oxaloacetate [cytoplasm] + H+ [cytoplasm] => H+ [mitochondrion] + Oxaloacetate [mitochondrion]

10. Glycine cleavage complex  lipoamide   mitochondrial, EC 1.8.1.4
   Dihydrolipoamide + NAD+ <=> Lipoamide + H+ + NADH  (mitochondrion)
   Note: Included by getKEGGModelForOrganism (using HMMs)

11. Ethanol transport
   Ethanol [mitochondrion] <=> Ethanol [cytoplasm]

12. Ethanol reversible transport
   Ethanol [cytoplasm] <=> Ethanol [extracellular]

13. ADP/ATP transporter, mitochondrial, EC 2.7.4.6
   ADP [cytoplasm] + ATP [mitochondrion] <=> ATP [cytoplasm] + ADP [mitochondrion]

14. Ammonia transport
   Ammonia [cytoplasm] + H+ [cytoplasm] <=> H+ [mitochondrion] + Ammonia [mitochondrion]

15. 2-Oxobutanoate transporter mitochondrial
   2-Oxobutanoate [cytoplasm] <=> 2-Oxobutanoate [mitochondrion]

16. Succinate transport mitochondrial
   Succinate [cytoplasm] <=> Succinate [mitochondrion]

17. Succinate transport mitochondrial
   Succinate [cytoplasm] + Orthophosphate [mitochondrion] <=> Orthophosphate [cytoplasm] + Succinate [mitochondrion]

18. Succinate dehydrogenase, EC 1.3.5.1
   FAD + Succinate <=> FADH2 + Fumarate  (mitochondrion)

19. tr_9994
   Fumarate [cytoplasm] <=> Fumarate [mitochondrion]

20. Succinate fumarate transport mitochondrial
   Succinate [cytoplasm] + Fumarate [mitochondrion] => Fumarate [cytoplasm] + Succinate [mitochondrion]

21. Oxoglutarate transport mitochondrial
   2-Oxoglutarate [cytoplasm] <=> 2-Oxoglutarate [mitochondrion]

22. 2-oxoglutarate dehydrogenase, EC 1.2.4.2, 1.8.1.4, 2.3.1.61
   2-Oxoglutarate + CoA + NAD+ <=> Succinyl-CoA + CO2 + H+ + NADH  (mitochondrion)
   Note: Included by getKEGGModelForOrganism (using HMMs)

23. Threonine transport mitochondrial
   H+ [cytoplasm] + L-Threonine [cytoplasm] <=> H+ [mitochondrion] + L-Threonine [mitochondrion]

24. CO2 transporter via diffusion
   CO2 [extracellular] <=> CO2 [cytoplasm]

25. CO2 transport diffusion mitochondrial
   CO2 [cytoplasm] <=> CO2 [mitochondrion]

26. Glucose transport uniport
   D-Glucose [extracellular] <=> D-Glucose [cytoplasm]

27. NADH:ubiquinone oxidoreductase
   Ubiquinone [cytoplasm] + H+ [mitochondrion] + NADH [mitochondrion] <=> Ubiquinol [cytoplasm] + NAD+ [mitochondrion]

28. Cytochrome oxidase
   Oxygen [cytoplasm] + 4 H+ [cytoplasm] + 2 Ubiquinol [cytoplasm] <=> 2 H2O [cytoplasm] + 2 Ubiquinone [cytoplasm] + 4 H+ [extracellular]

29. ATP synthase mitochondrial, EC 3.6.3.14
   3 H+ [cytoplasm] + ADP [mitochondrion] + Orthophosphate [mitochondrion] <=> ATP [mitochondrion] + 2 H+ [mitochondrion] + H2O [mitochondrion]

30. Phosphoglycerate dehydrogenase, EC 1.1.1.95
   NAD+ + 3-Phospho-D-glycerate <=> NADH + H+ + 3-Phosphonooxypyruvate  (cytoplasm)

31. Phosphoserine transaminase, EC 2.6.1.52
   2-Oxoglutarate + O-Phospho-L-serine <=> L-Glutamate + 3-Phosphonooxypyruvate  (cytoplasm)

32. Aspartate glutamate transporter
   L-Glutamate [cytoplasm] + L-Aspartate [mitochondrion] <=> L-Aspartate [cytoplasm] + L-Glutamate [mitochondrion]

33. biomassIMP
   4 ATP + CO2 + Glycine + L-Aspartate + 2 L-Glutamine + 5-Phospho-alpha-D-ribose 1-diphosphate + 2 10-Formyltetrahydrofolate => 4 ADP + 4 Orthophosphate + Diphosphate + L-Glutamate + 2 Tetrahydrofolate + Fumarate + IMP  (cytoplasm)

34. Valine transaminase, EC 2.6.1.6, 2.6.1.42
   2-Oxoglutarate + L-Valine <=> L-Glutamate + 3-Methyl-2-oxobutanoic acid  (cytoplasm)

35. (R)-2,3-Dihydroxy-3-methylbutanoate hydro-lyase, EC 4.2.1.9
   (R)-2,3-Dihydroxy-3-methylbutanoate <=> H2O + 3-Methyl-2-oxobutanoic acid  (cytoplasm)

36. 3-methyl-2-oxobutanoate:[dihydrolipoyllysine-residue (2-methylpropanoyl)transferase] lipoyllysine 2-oxidoreductase (decarboxylating, acceptor-2-methylpropanoylating), EC 1.2.4.4
   3-Methyl-2-oxobutanoic acid + Enzyme N6-(lipoyl)lysine <=> CO2 + [Dihydrolipoyllysine-residue (2-methylpropanoyl)transferase] S-(2-methylpropanoyl)dihydrolipoyllysine  (cytoplasm)
   Note: Included by getKEGGModelForOrganism (using HMMs)

37. Leucine transaminase, EC 2.6.1.42, 2.6.1.6, 2.6.1.67
   2-Oxoglutarate + L-Leucine <=> L-Glutamate + 4-Methyl-2-oxopentanoate  (cytoplasm)

38. 4-methyl-2-oxopentanoate:[dihydrolipoyllysine-residue (2-methylpropanoyl)transferase] lipoyllysine 2-oxidoreductase (decarboxylating, acceptor-2-methylpropanoylating), EC 1.2.4.4
   4-Methyl-2-oxopentanoate + Enzyme N6-(lipoyl)lysine <=> CO2 + [Dihydrolipoyllysine-residue (2-methylpropanoyl)transferase] S-(3-methylbutanoyl)dihydrolipoyllysine  (cytoplasm)
   Note: Included by getKEGGModelForOrganism (using HMMs)

39. GMP synthesis
   IMP => GMP  (cytoplasm)

40. dGMP synthesis
   GMP => dGMP  (cytoplasm)

41. AMP synthesis
   IMP => AMP  (cytoplasm)

42. biomassUMP
   NAD+ + L-Aspartate + L-Glutamine + HCO3- + alpha-D-Ribose 1,2-cyclic phosphate 5-phosphate => NADH + 2 Orthophosphate + CO2 + Diphosphate + L-Glutamate + H+ + UMP  (cytoplasm)

43. CMP synthesis
   UMP => CMP  (cytoplasm)

44. dTMP synthesis
   UMP => dTMP  (cytoplasm)

45. Methylenetetrahydrofolate dehydrogenase NADP mitochondrial, EC 1.5.1.5
   NADP+ + 5,10-Methylenetetrahydrofolate <=> NADPH + 5,10-Methenyltetrahydrofolate  (mitochondrion)

46. acetyl-CoA:acetoacetyl-CoA C-acetyltransferase (thioester-hydrolysing, carboxymethyl-forming), EC 2.3.3.10
   CoA + (S)-3-Hydroxy-3-methylglutaryl-CoA <=> H2O + Acetyl-CoA + Acetoacetyl-CoA  (cytoplasm)

47. (S)-3-Hydroxybutanoyl-CoA:NADP+ oxidoreductase, EC 1.1.1.157
   NADP+ + 3-Hydroxybutanoyl-CoA <=> NADPH + H+ + Acetoacetyl-CoA  (cytoplasm)
   Note: Included by getKEGGModelForOrganism (using HMMs)

48. Acetyl-CoA hydrolase, EC 3.1.2.1
   H2O + Acetyl-CoA <=> CoA + Acetate  (cytoplasm)

49. Acetate reversible transport via proton symport
   Acetate [cytoplasm] + H+ [cytoplasm] <=> Acetate [extracellular] + H+ [extracellular]

50. Acetate transport mitochondrial
   Acetate [cytoplasm] <=> Acetate [mitochondrion]

51. (E)-Glutaconate CoA-transferase
   Acetyl-CoA + 2-Hydroxyglutarate <=> Acetate + 2-Hydroxyglutaryl-CoA  (cytoplasm)

52. rxn02768
   H2O + Glutaconyl-1-CoA <=> 2-Hydroxyglutaryl-CoA  (cytoplasm)

53. O3-Acetyl-L-serine acetate-lyase (adding hydrogen sulfide), EC 2.5.1.47
   Hydrogen selenide + O-Acetyl-L-serine <=> Acetate + L-Selenocysteine  (cytoplasm)
   Note: Included by getKEGGModelForOrganism (using HMMs)

54. 2-Hydroxybutane-1,2,4-tricarboxylate 2-oxoglutarate-lyase
   H2O + Acetyl-CoA + 2-Oxoglutarate <=> CoA + (R)-2-Hydroxybutane-1,2,4-tricarboxylate  (cytoplasm)

55. 2-Hydroxybutane-1,2,4-tricarboxylate hydro-lyase
   (R)-2-Hydroxybutane-1,2,4-tricarboxylate <=> H2O + (Z)-But-1-ene-1,2,4-tricarboxylate  (cytoplasm)

56. Homoacontinate hydratase  mitochondrial, EC 4.2.1.114, 4.2.1.36
   Homoisocitrate <=> H2O + (Z)-But-1-ene-1,2,4-tricarboxylate  (cytoplasm)

57. Methylcrotonoyl-coa carboxylase, EC 6.4.1.4
   ATP + HCO3- + 3-Methylcrotonyl-CoA <=> ADP + Orthophosphate + 3-Methylglutaconyl-CoA  (cytoplasm)

58. Methylcrotonoyl-CoA carboxylase, mitochondrial, EC 6.4.1.4
   3-Methylcrotonyl-CoA + ATP + HCO3- <=> 3-Methylglutaconyl-CoA + ADP + Orthophosphate  (mitochondrion)

59. kr_9998
   NADPH + Oxygen + H+ + Oleoyl-CoA => 2 H2O + NADP+ + Linoleoyl-CoA  (cytoplasm)

60. kr_9997
   NADPH + Oxygen + H+ + Linoleoyl-CoA => 2 H2O + NADP+ + (9Z,12Z,15Z)-Octadecatrienoyl-CoA  (cytoplasm)

61. kr_9995
   H+ + Malonyl-CoA + (6Z,9Z,12Z,15Z)-Octadecatetraenoyl-CoA => CoA + CO2 + (8Z,11Z,14Z,17Z)-Icosatetraenoyl-CoA  (cytoplasm)

62. kr_9994
   NADPH + Oxygen + H+ + (8Z,11Z,14Z,17Z)-Icosatetraenoyl-CoA => 2 H2O + NADP+ + (5Z,8Z,11Z,14Z,17Z)-Icosapentaenoyl-CoA  (cytoplasm)

63. kr_9993
   H+ + Malonyl-CoA + (5Z,8Z,11Z,14Z,17Z)-Icosapentaenoyl-CoA => CoA + CO2 + (7Z,10Z,13Z,16Z,19Z)-Docosapentaenoyl-CoA  (cytoplasm)

64. kr_9992
   NADPH + Oxygen + H+ + (7Z,10Z,13Z,16Z,19Z)-Docosapentaenoyl-CoA => 2 H2O + NADP+ + (4Z,7Z,10Z,13Z,16Z,19Z)-Docosahexaenoyl-CoA  (cytoplasm)

65. rxn11715
   H2O + (4Z,7Z,10Z,13Z,16Z,19Z)-Docosahexaenoyl-CoA => CoA + (4Z,7Z,10Z,13Z,16Z,19Z)-Docosahexaenoic acid  (cytoplasm)

66. L-Isoleucine oxidase, EC 1.4.3.2
   H2O + Oxygen + L-Isoleucine <=> Ammonia + Hydrogen peroxide + (S)-3-Methyl-2-oxopentanoic acid  (cytoplasm)

67. (S)-3-Methyl-2-oxopentanoate:[dihydrolipoyllysine-residue (2-methylpropanoyl)transferase] lipoyllysine 2-oxidoreductase (decarboxylating, acceptor-2-methylpropanoylating), EC 1.2.4.4
   (S)-3-Methyl-2-oxopentanoic acid + Enzyme N6-(lipoyl)lysine <=> CO2 + [Dihydrolipoyllysine-residue (2-methylpropanoyl)transferase] S-(2-methylbutanoyl)dihydrolipoyllysine  (cytoplasm)
   Note: Included by getKEGGModelForOrganism (using HMMs)

68. Glutaconyl-1-CoA carboxy-lyase
   Glutaconyl-1-CoA <=> CO2 + Crotonoyl-CoA  (cytoplasm)

69. rxn03874, EC 4.2.1.17
   H2O + Crotonoyl-CoA <=> 3-Hydroxybutanoyl-CoA  (cytoplasm)
   Note: Included by getKEGGModelForOrganism (using HMMs)

70. N-Formimino-L-aspartate iminohydrolase
   H2O + N-Formimino-L-aspartate <=> Ammonia + N-Formyl-L-aspartate  (cytoplasm)

71. imidazole-4-acetate,NADH:oxygen oxidoreductase (5-hydroxylating)
   NADH + Oxygen + H+ + Imidazole-4-acetate <=> H2O + NAD+ + 4-Imidazolone-5-acetate  (cytoplasm)

72. rxn02942
   N-Formimino-L-aspartate <=> H2O + 4-Imidazolone-5-acetate  (cytoplasm)

73. Homoisocitrate dehydrogenase, EC 1.1.1.87, 1.1.1.286
   NAD+ + Homoisocitrate => NADH + H+ + Oxaloglutarate  (cytoplasm)
   Note: Included by getKEGGModelForOrganism (using HMMs)

74. Non enzymatic reaction, EC 1.1.1.87, 1.1.1.286
   Oxaloglutarate => CO2 + 2-Oxoadipate  (cytoplasm)
   Note: Included by getKEGGModelForOrganism (using HMMs)

75. Nitric oxide dioxygenase, EC 1.14.12.17
   NADH + 2 Oxygen + H+ + 2 Nitric oxide <=> NAD+ + 2 Nitrate  (cytoplasm)

76. Nitric oxide dioxygenase, EC 1.14.12.17
   NADPH + 2 Oxygen + H+ + 2 Nitric oxide <=> NADP+ + 2 Nitrate  (cytoplasm)

77. Ribose-1,5-bisphosphokinase, EC 2.7.4.23
   ATP + D-Ribose 1,5-bisphosphate <=> ADP + 5-Phospho-alpha-D-ribose 1-diphosphate  (cytoplasm)

78. Hydrogen peroxide synthesis (NADPH dependent), EC 1.6.3.1
   NADPH + Oxygen + H+ <=> NADP+ + Hydrogen peroxide  (cytoplasm)

79. Trans-2-enoyl-CoA reductase (18:0) (NADPH), EC 1.3.1, 1.3.1.38, 1.3.1.93
   NADPH + H+ + (2E)-Octadecenoyl-CoA <=> NADP+ + Stearoyl-CoA  (cytoplasm)

80. rxn07847
   Formaldehyde + 5,6,7,8-Tetrahydromethanopterin <=> H2O + 5,10-Methylenetetrahydromethanopterin  (cytoplasm)

81. CitrateOut
   Citrate [mitochondrion] => Citrate [cytoplasm]

82. Panthetheine 4 phosphate reversible mitochondrial transport
   Pantetheine 4'-phosphate [cytoplasm] <=> Pantetheine 4'-phosphate [mitochondrion]

83. Methylenetetrahydrofolate dehydrogenase  NADP, EC 1.5.1.5
   NADP+ + 5,10-Methylenetetrahydrofolate <=> NADPH + 5,10-Methenyltetrahydrofolate  (cytoplasm)

84. GTP 7,8-8,9-dihydrolase, EC 3.5.4.16
   H2O + GTP <=> Formate + H+ + 7,8-Dihydroneopterin 3'-triphosphate  (cytoplasm)
   Note: Included by getKEGGModelForOrganism (using HMMs)

85. rxn03172
   2 H2O + 7,8-Dihydroneopterin 3'-triphosphate <=> 2 Orthophosphate + Molybdopterin  (cytoplasm)

86. uracil:acceptor oxidoreductase
   H2O + Acceptor + Uracil <=> Reduced acceptor + Barbiturate  (cytoplasm)

87. Barbiturate amidohydrolase
   H2O + Barbiturate <=> 3-Oxo-3-ureidopropanoate  (cytoplasm)

88. 3-oxo-3-ureidopropanoate amidohydrolase (urea- and malonate-forming)
   H2O + 3-Oxo-3-ureidopropanoate <=> Urea + Malonate  (cytoplasm)

89. coproporphyrinogen-III:S-adenosyl-L-methionine
   2 S-Adenosyl-L-methionine + Coproporphyrinogen III <=> 2 CO2 + 2 L-Methionine + 2 5'-Deoxyadenosine + Protoporphyrinogen IX  (cytoplasm)

90. FADH2: NAD+ oxidoreductase, EC 1.5.1.36, 1.5.1.37, 1.5.1.45
   FADH2 + NAD+ <=> FAD + H+ + NADH  (mitochondrion)

91. tr_acetaldehyde
   Acetaldehyde [cytoplasm] <=> Acetaldehyde [mitochondrion]